Candidate Homo sapiens genes, from OCR of the figure and alias matching: BCAT1, BCAT2, BCKDK, FASN, PPM1K

Caption: Major steps in the catabolism of BCAA. The first step in BCAA catabolism is determined by reversible transamination by the BCAT enzymes followed by irreversible oxidation by the BCKDH complex. Downstream metabolism is then independent for three amino acids, ketogenic for leucine and isoleucine (aceto acetate and acetyl Co-A) and glucogenic for valine with the formation of propionyl-CoA. Acetyl Co-A and succinyl-CoA enter then in the Krebs cycle for energy generation and gluconeogenesis or as precursors of lipogenesis and ketone bodies formation. Not indicated in the figure is AACS (acetoacetyl-CoA synthetase) located on Chr 12q24.31, which is a ketone body-utilizing ligase with a role in lipid synthesis through the non-oxidative pathway.
Paper: BRANCHED CHAIN AMINO ACIDS AT THE EDGE BETWEEN MENDELIAN AND COMPLEX DISORDERS. S. Haydar, et al. Acta Endocrinol (Buchar). 2018 Apr-Jun;14(2):238-247. PMC6516512, F1
Pathway figure: Major steps in the catabolism of BCAA
